Representation of Fatty Acids’ and TAGs’ biosynthetic pathway in olive fruits
Combined Transcriptomic and Metabolomic Approach Revealed a Relationship between Light Control, Photoprotective Pigments, and Lipid Biosynthesis in Olives. Tiziana Maria Sirangelo, et al. Int J Mol Sci. 2023 Oct;24(19):14448. PMC10572622, F4

Representation of Fatty Acids’ and TAGs’ biosynthetic pathway in olive fruits. For each enzymatic step, rectangular boxes outlined in green and red indicate up- and down-regulated genes in ‘Ruveia’ vs. ‘Salella’ comparison, respectively. Heat map of transcript expression for each DEG was reported. The green and red dots indicate the metabolites more and less accumulated in ‘Ruveia respect to ‘Salella’, respectively. Fold Change (FC).
